LKB1-proficient tumors display coordinated control of metabolism, DNA repair, and mitochondrial dynamics
LKB1/AMPK Pathway and Drug Response in Cancer: A Therapeutic Perspective. Francesco Ciccarese, et al. Oxid Med Cell Longev. 2019;2019:8730816. PMC6874879, F1

LKB1-proficient tumors display coordinated control of metabolism, DNA repair, and mitochondrial dynamics. LKB1 interacts with the pseudokinase STE20-Related Kinase Adaptor Alpha (STRADα) and with the armadillo-repeat containing protein MO25α. Once activated, LKB1 phosphorylates AMPK, which coordinates activation of catabolic processes—such as glycolysis, Krebs cycle, pentose phosphate pathway, fatty acid oxidation, and autophagy—and inhibition of anabolic processes—such as fatty acid synthesis and mTOR pathway. This maximizes ATP production and NADPH regeneration, thus controlling energy and redox homeostasis. Moreover, AMPK promotes mitochondrial fusion and mitophagy of damaged mitochondrial portions. In the nucleus, LKB1 fosters genomic integrity through sustaining homologous recombination. Black arrows from AMPK: direct phosphorylation. Red arrows: activation/upregulation. Yellow circles: phosphate groups. Red phospholipids in membranes: peroxidised phospholipids. Red stars in the nucleus: DNA damage sites. G6P: glucose 6-phosphate; F6P: fructose 6-phosphate; F1,6BP: fructose 1,6-biphosphate; G3P: glyceraldehyde 3-phosphate; 1,3BPG: 1,3-biphosphoglycerate; 3PG: 3-phosphoglycerate; 2PG: 2-phosphoglycerate; PEP: phosphoenolpyruvate; Pyr: pyruvate; AcCoA: acetyl-coA; 6PG: 6-phosphogluconate; Ru5P: ribulose 5-phosphate; R5P: ribose 5-phosphate; GLUT: glucose transporter; GSH: reduced glutathione; GSSG: oxidized glutathione; H2O2: hydrogen peroxide; oxPPP: oxidative pentose phosphate pathway; TCA: tricarboxylic acid cycle; ETC: electron transport chain; FAO: fatty acid oxidation. The names of proteins deriving from disassembly of mTORC1 and NADPH oxidase complexes are omitted. See the text for details.

Automatic matches of the figure's words to Homo sapiens gene names (unchecked): STRADA, TSC2, MTOR, MFF
